EC 3.2.1.20: alpha-glucosidase (BRENDA) (part 11 of 27)
Reaction: Hydrolysis of terminal, non-reducing (1->4)-linked alpha-D-glucose residues with release of D-glucose

Inhibitors (-) (continued):
- erythritol; Fagopyrum esculentum, Oryza sativa, Dysdercus peruvianus [Kanaya 1976, Takahashi 1971, Silva 1995]
- erythritol (inhibition of enzyme activity and hemozoin formation); Rhodnius prolixus [Mury 2009]
- ethanol (moderate inhibition at 5 mM); Alkalihalophilus pseudofirmus [Wang 2017b]
- ethyl ent-15-methylene-16-oxobeyeran-19-oate; Saccharomyces cerevisiae [Wu 2009a]
- ethyl ent-15alpha-acetoxymethyl-16-oxobeyeran-19-oate; Saccharomyces cerevisiae [Wu 2009a]
- ethyl ent-15alpha-acetoxymethyl-16beta-hydroxybeyeran-19-oate; Saccharomyces cerevisiae [Wu 2009a]
- ethyl ent-15alpha-benzoyloxymethyl-16-oxobeyeran-19-oate; Saccharomyces cerevisiae [Wu 2009a]
- ethyl ent-15alpha-benzoyloxymethyl-16beta-hydroxybeyeran-19-oate; Saccharomyces cerevisiae [Wu 2009a]
- ethyl ent-15alpha-hydroxymethyl-16-oxobeyeran-19-oate; Saccharomyces cerevisiae [Wu 2009a]
- ethyl ent-15alpha-hydroxymethyl-16beta-hydroxybeyeran-19-oate; Saccharomyces cerevisiae [Wu 2009a]
- ethyl ent-16-aminobeyeran-19-oate; Saccharomyces cerevisiae [Wu 2009a]
- ethyl ent-16-aminoethylbeyeran-19-oate; Saccharomyces cerevisiae [Wu 2009a]
- ethyl ent-16-hydroximinobeyeran-19-oate; Saccharomyces cerevisiae [Wu 2009a]
- ethyl ent-16-oxobeyeran-19-oate; Saccharomyces cerevisiae [Wu 2009a]
- ethyl ent-16beta-acryloxybeyeran-19-oate; Saccharomyces cerevisiae [Wu 2009a]
- ethyl ent-16beta-hydroxybeyeran-19-oate; Saccharomyces cerevisiae [Wu 2009a]
- eupafolin; Homo sapiens [Jhong 2015]
- Fe2+; Rhizobium sp., Thermus thermophilus HB27 [Berthelot 1999, Alarico 2008]
- Fe2+ (1 mM, pH 5.0, 95°C, 39% inhibition of hydrolysis of 4-nitrophenyl alpha-D-glucopyranoside); Sulfolobus acidocaldarius [Choi 2013]
- Fe2+ (10 mM); Aspergillus niveus [da Silva 2009]
- Fe2+ (complete inhibition at 5 mM); Bifidobacterium longum subsp. Longum [Kim 2017]
- Fe2+ (moderate inhibition); Geobacillus stearothermophilus [Chen 2018]
- Fe3+; Parageobacillus thermoglucosidasius, Rhizobium sp. [Suzuki 1976, Berthelot 1999]
- ferulic acid; Rattus norvegicus [Adisakwattana 2009]
- fisetin; Saccharomyces cerevisiae, Homo sapiens [Tadera 2006, Jhong 2015]
- fisetin (26% inhibition at 0.5 mM); Rattus norvegicus [Tadera 2006]
- friedelin; Saccharomyces cerevisiae [Atta-ur-Rahman 2008]
- fructose; Vitis vinifera [Peruffo 1978]
- fucoidan (fucoidan derived from algal species Ascophyllum nodosum and Fucus vesiculosus. Fucoidan extracted from Ascophyllum nodosum is a more potent inhibitor of alpha-glucosidase. Fucoidan extracted from Fucus vesiculosus does not inhibit a-amylase activity, EC 3.2.1.1, while fucoidan from Ascophyllum nodosum decreases alpha-amylase activity by 7-100% at 5 mg/ml); Saccharomyces cerevisiae [Kim 2014]
- genistein (mixed type); Saccharomyces cerevisiae [Tadera 2006]
- glycerol (competitive inhibitor); Vitis vinifera [Peruffo 1978]
- glycerol (moderate inhibition at 5 mM); Alkalihalophilus pseudofirmus [Wang 2017b]
- glycogen (competitive inhibition of hydrolysis of 4-methylumbelliferyl-alpha-D-glucopyranoside, non-competitive inhibition of hydrolysis of maltose); Homo sapiens [Koster 1977]
- guanidine hydrochloride; Pyrococcus furiosus [Constantino 1990]
- guanidine hydrochloride (inactivation); Pyrococcus furiosus [Chang 2001]
- Guanidinium chloride (reversible inhibition); Saccharomyces cerevisiae [Wu 2009b]
- gypsogenin; Saccharomyces cerevisiae [Luo 2008]
- gypsogenin 28-O-alpha-D-galactopyranosyl-(1-6)-beta-D-glucopyranosyl-(1-6)-[beta-D-glucopyranosyl-(1-3)]-beta-D-glucopyranosyl ester; Saccharomyces cerevisiae [Luo 2008]
- Hedychia lactone B; Rattus norvegicus [Prabhakar Reddy 2009]
- hesperetin; Saccharomyces cerevisiae [Tadera 2006]
- Hg2+; Escherichia coli, Oryza sativa, Allium fistulosum, Lactobacillus acidophilus, Penicillium oxalicum, Mucor javanicus, Parageobacillus thermoglucosidasius, Talaromyces purpureogenus, Bacillus cereus, Homo sapiens, Thermococcus sp., Rhizobium sp., Camelus dromedarius, Cyberlindnera fabianii, Thermoascus aurantiacus [Olusanya 1986, Yamasaki 1985a, Suzuki 1984, Li 1983, Yamasaki 1977d, Yamasaki 1973b, Suzuki 1976, Yamasaki 1976b, Yamasaki 1974, Martiniuk 1981, Piller 1996, Berthelot 1999, Mohamed 2007, Kato 2011, Carvalho 2010]
- Hg2+ (0.1 M, complete inhibition); Oryza sativa [Yamasaki 1987]
- Hg2+ (1 mM, complete inhibition); Vitis vinifera [Peruffo 1978]
- Hg2+ (98% inhibition at 0.1 mM, due to existence of essential sulfhydryl groups in the enzyme); Thermotoga maritima [Raasch 2000]
- Hg2+ (HgCl2); Oryza sativa, Vigna radiata, Lentinula edodes, Mucor racemosus, Homo sapiens [Yamasaki 1980, Yamasaki 1979, Yamasaki 1978, Yamasaki 1977c, Minamiura 1982]
- Hg2+ (almost complete inhibition at 5 mM); Alkalihalophilus pseudofirmus [Wang 2017b]
- Hg2+ (at least 80% inhibition at 5 mM); Panicum miliaceum [Yamasaki 2005]
- Hg2+ (complete inhibition at 1 mM); Thermochaetoides thermophila [Giannesi 2006]
- HgCl2 (1 mM, 96% loss of activity); Thermoplasma acidophilum [Seo 2011]
- His; Parageobacillus thermoglucosidasius [Suzuki 1976]
- hydroxyethyl ent-15alpha-hydroxymethyl-16beta-hydroxybeyeran-19-oate; Saccharomyces cerevisiae [Wu 2009a]
- i-butyl ent-15alpha-hydroxymethyl-16beta-hydroxybeyeran-19-oate; Saccharomyces cerevisiae [Wu 2009a]
- i-pentyl ent-15alpha-hydroxymethyl-16beta-hydroxybeyeran-19-oate; Saccharomyces cerevisiae [Wu 2009a]
- i-propyl ent-15alpha-hydroxymethyl-16beta-hydroxybeyeran-19-oate; Saccharomyces cerevisiae [Wu 2009a]
- Inositol; Bacillus licheniformis [Thirunavukkarasu 1984]
- iodoacetamide (13% inhibition of isozyme MG4, 9% inhibition of isozyme MG6); Camelus dromedarius [Mohamed 2007]
- iodoacetic acid; Escherichia coli, Oryza sativa, Vigna radiata [Olusanya 1986, Yamasaki 1980, Yamasaki 1979]
- iodoacetic acid (23% inhibition at 10 mM); Geobacillus thermodenitrificans [Ezeji 2006]
- isoferulic acid; Rattus norvegicus [Adisakwattana 2009]
- isomaltose (hydrolysis of p-nitrophenyl-alpha-D-glucopyranoside, competitive); Parageobacillus thermoglucosidasius [Suzuki 1976]
- Isopropyl alcohol (strong inhibition at 5%); Alkalihalophilus pseudofirmus [Wang 2017b]
- isoquercetin; Saccharomyces cerevisiae [Li 2009]
- isosteviol ethyl ester lactam; Saccharomyces cerevisiae [Wu 2009a]
- isosteviol ethyl ester lactone; Saccharomyces cerevisiae [Wu 2009a]
- isosteviol indole derivative; Saccharomyces cerevisiae [Wu 2009a]
- isosteviol indole derivative ethyl ester; Saccharomyces cerevisiae [Wu 2009a]
- isosteviol lactam; Saccharomyces cerevisiae [Wu 2009a]
- isosteviol lactone; Saccharomyces cerevisiae [Wu 2009a]
- K+ (30-50 mM); Escherichia coli [Olusanya 1986]
- kaempferol; Saccharomyces cerevisiae [Tadera 2006]
- kaempferol (8% inhibition at 0.5 mM); Rattus norvegicus [Tadera 2006]
- kaempferol 3-O-(6-O-caffeoyl)-beta-D-galactoside (flavonol caffeoylglycoside from Spiraea cantoniensis flower); Rattus norvegicus [Yoshida 2008]
- kaempferol 3-O-(6-O-caffeoyl)-beta-D-glucoside (flavonol caffeoylglycoside from Spiraea cantoniensis flower); Rattus norvegicus [Yoshida 2008]
- kaempferol 3-O-alpha-L-(2'',4''-di-(E)-p-coumaroyl)-rhamnopyranoside; Geobacillus stearothermophilus [Lee 2008]
- kaempferol 3-O-alpha-L-(2'',4''-di-(Z)-p-coumaroyl)-rhamnopyranoside; Geobacillus stearothermophilus [Lee 2008]
- kaempferol 3-O-alpha-L-(2''-(Z),4''-(E)-di-p-coumaroyl)-rhamnopyranoside; Geobacillus stearothermophilus [Lee 2008]
- kaempferol 3-O-alpha-L-(3'',4''-di-(E)-p-coumaroyl)-rhamnopyranoside (3'',4''-di-Ep-coumaroic acid ester, acylated flavonol monorhamnoside, alpha-glucosidase inhibitor, from Machilus philippinensis); Geobacillus stearothermophilus [Lee 2008]
- kaempferol 3-O-alpha-L-(3'',4''-di-(Z)-p-coumaroyl)-rhamnopyranoside; Geobacillus stearothermophilus [Lee 2008]
- kaempferol 3-O-alpha-L-(3''-(E),4''-(Z)-di-p-coumaroyl)-rhamnopyranoside (3''-(E),4''-(Z)-di-p-coumaroic acid ester, acylated flavonol monorhamnoside, alpha-glucosidase inhibitor, from Machilus philippinensis); Geobacillus stearothermophilus [Lee 2008]
- kaempferol 3-O-alpha-L-(3''-(Z),4''-(E)-di-p-coumaroyl)-rhamnopyranoside; Geobacillus stearothermophilus [Lee 2008]
- kaempferol 3-O-rhamnopyranoside; Geobacillus stearothermophilus [Lee 2008]
- kaempferol-3-O-rhamnopyranoside; Geobacillus stearothermophilus [Lee 2008]
- Kazinol A; Homo sapiens [Ryu 2010]
- kazinol B; Homo sapiens [Ryu 2010]
- Kazinol E; Homo sapiens [Ryu 2010]
- KCl; Lentinula edodes, Talaromyces purpureogenus [Yamasaki 1978, Yamasaki 1976b]
- KCl (40 mmol/l, 36.04% relative enzyme activity in midgut, 29.26% relative enzyme activity in salivary glands); Chilo suppressalis [Zibaee 2009]
- KCl (increasing concentration up to 1 M gradually inhibits the enzyme activity to about 50%); Thermus thermophilus HB27 [Alarico 2008]
- kompasinol A (isolated from seeds of Syagrus romanzoffiana); Geobacillus stearothermophilus [Lam 2008]
- kotalanol; Homo sapiens [Eskandari 2011]
- kotalanol (isolated from Salacia reticulata); Homo sapiens [Jones 2011]
- Li+ (10 mM, slight inhibition); Rhizobium sp. [Berthelot 1999]
- lupeol; Saccharomyces cerevisiae [Atta-ur-Rahman 2008]
- luteolin; Geobacillus stearothermophilus, Homo sapiens [Lee 2008, Jhong 2015]
- luteolin (19% inhibition at 0.5 mM); Rattus norvegicus [Tadera 2006]
- luteolin (mixed type, nearly noncompetitive inhibition); Saccharomyces cerevisiae [Tadera 2006]
- m-hydroxycinnamic acid; Rattus norvegicus [Adisakwattana 2009]
- maltose; Homo sapiens [Zhang 2006]
- maltose (above 20 mM, substrate inhibition); Hordeum vulgare [Muslin 2000]
- maltose (block of hemozoin formation); Rhodnius prolixus [Mury 2009]
- maltose (hydrolysis of 4-methylumbelliferyl-alpha-glucoside); Homo sapiens [Martiniuk 1981]
- maltose (inhibits hydrolysis of p-nitrophenyl-alpha-D-glucopyranoside); Pyrococcus furiosus [Constantino 1990]
- maltotriose (exhibits strong substrate inhibition; strong substrate inhibition); Homo sapiens [Jones 2011]
- maslinic acid (triterpene acid isolated from Lagerstroemia speciosa leaves, moderate inhibitory activity); Saccharomyces cerevisiae [Hou 2008]
- methanol (moderate inhibition at 5 mM); Alkalihalophilus pseudofirmus [Wang 2017b]
- methyl 5-[4-(3-chloropropyl)-1H-1,2,3-triazol-1-yl]-5-deoxy-2,3-O-(1-methylethylidene)-beta-D-ribofuranoside (99.5% inhibition at 0.5 mM); Saccharomyces cerevisiae [Ferreira 2010]
- methyl 5-[4-(cyclohex-1-en-1-yl)-1H-1,2,3-triazol-1-yl]-5-deoxy-2,3-O-(1-methylethylidene)-b-D-ribofuranoside (98.1% inhibition at 0.5 mM); Saccharomyces cerevisiae [Ferreira 2010]
- methyl 5-[4-(cyclohex-1-en-1-yl)-1H-1,2,3-triazol-1-yl]-5-deoxy-2,3-O-(1-methylethylidene)-beta-D-ribofuranoside; Saccharomyces cerevisiae [Ferreira 2010]
- methyl 5-[4-[(acetyloxy)methyl]-1H-1,2,3-triazol-1-yl]-5-deoxy-2,3-O-(1-methylethylidene)-beta-D-ribofuranoside; Saccharomyces cerevisiae [Ferreira 2010]
- methyl 5-deoxy-2,3-O-(1-methylethylidene)-5-(4-phenyl-1H-1,2,3-triazol-1-yl)-b-D-ribofuranoside (94.4% inhibition at 0.5 mM); Saccharomyces cerevisiae [Ferreira 2010]
- methyl 5-deoxy-2,3-O-(1-methylethylidene)-5-(4-phenyl-1H-1,2,3-triazol-1-yl)-beta-D-ribofuranoside; Saccharomyces cerevisiae [Ferreira 2010]
- methyl 5-deoxy-2,3-O-(1-methylethylidene)-5-(4-propyl-1H-1,2,3-triazol-1-yl)-beta-D-ribofuranoside (44.9% inhibition at 0.5 mM); Saccharomyces cerevisiae [Ferreira 2010]
- methyl 5-deoxy-2,3-O-(1-methylethylidene)-5-[4-(phenoxymethyl)-1H-1,2,3-triazol-1-yl]-beta-D-ribofuranoside (98.4% inhibition at 0.5 mM); Saccharomyces cerevisiae [Ferreira 2010]
- methyl 5-deoxy-2,3-O-(1-methylethylidene)-5-[4-[(tetrahydro-2H-pyran-2-yloxy)methyl]-1H-1,2,3-triazol-1-yl]-beta-D-ribofuranoside (79.5% inhibition at 0.5 mM); Saccharomyces cerevisiae [Ferreira 2010]
- methyl 5-deoxy-5-[4-(1-hydroxycyclohexyl)-1H-1,2,3-triazol-1-yl]-2,3-O-(1-methylethylidene)-beta-D-ribofuranoside (98.5% inhibition at 0.5 mM); Saccharomyces cerevisiae [Ferreira 2010]
- methyl 5-deoxy-5-[4-(2-hydroxy-4-methylpentan-2-yl)-1H-1,2,3-triazol-1-yl]-2,3-O-(1-methylethylidene)-beta-D-ribofuranoside; Saccharomyces cerevisiae [Ferreira 2010]
- methyl 5-deoxy-5-[4-(2-hydroxybutan-2-yl)-1H-1,2,3-triazol-1-yl]-2,3-O-(1-methylethylidene)-beta-D-ribofuranoside (41.1% inhibition at 0.5 mM); Saccharomyces cerevisiae [Ferreira 2010]
- methyl 5-deoxy-5-[4-(2-hydroxypropan-2-yl)-1H-1,2,3-triazol-1-yl]-2,3-O-(1-methylethylidene)-beta-D-ribofuranoside (60.2% inhibition at 0.5 mM); Saccharomyces cerevisiae [Ferreira 2010]
- methyl 5-deoxy-5-[4-(ethoxycarbonyl)-1H-1,2,3-triazol-1-yl]-2,3-O-(1-methylethylidene)-beta-D-ribofuranoside (98.0% inhibition at 0.5 mM); Saccharomyces cerevisiae [Ferreira 2010]
- methyl 5-deoxy-5-[4-(hydroxymethyl)-1H-1,2,3-triazol-1-yl]-2,3-O-(1-methylethylidene)-beta-D-ribofuranoside (46.5% inhibition at 0.5 mM); Saccharomyces cerevisiae [Ferreira 2010]
- methyl ent-15alpha-hydroxymethyl-16beta-hydroxybeyeran-19-oate; Saccharomyces cerevisiae [Wu 2009a]
- methyl-alpha-D-galactopyranoside; Saccharomyces cerevisiae [Atta-ur-Rahman 2008]
- methyl-alpha-D-glucopyranoside (competitive); Vitis vinifera [Peruffo 1978]
- methyl-alpha-D-glucopyranoside (no inhibition of maltose hydrolysis, competitive inhibition of glycogen hydrolysis); Homo sapiens [Chadalavada 1997]
- Mg2+; Parageobacillus thermoglucosidasius [Suzuki 1976]
- Mg2+ (10 mM, slight inhibition); Rhizobium sp. [Berthelot 1999]
- Mg2+ (MgCl2); Oryza sativa, Talaromyces purpureogenus [Yamasaki 1980, Yamasaki 1976b]
- Mg2+ (slight decrease of activity); Thermococcus sp. [Piller 1996]
- miglitol; Apis mellifera, Aspergillus niger, Beta vulgaris, Geobacillus stearothermophilus, Oryza sativa, Saccharolobus solfataricus, Saccharomyces cerevisiae, Zea mays, Homo sapiens, Hordeum vulgare [Hakamata 2009, Jones 2011, Stanley 2011]
- Mn2+; Parageobacillus thermoglucosidasius, Homo sapiens [Suzuki 1976, Martiniuk 1981]
- Mn2+ (10 mM, slight inhibition); Rhizobium sp. [Berthelot 1999]
- Mn2+ (MnCl2); Vigna radiata, Mucor racemosus, Talaromyces purpureogenus [Yamasaki 1979, Yamasaki 1977c, Yamasaki 1976b]
- myricetin; Homo sapiens [Jhong 2015]
- myricetin (29% inhibition at 0.5 mM); Rattus norvegicus [Tadera 2006]
- myricetin (mixed type, nearly noncompetitive inhibition); Saccharomyces cerevisiae [Tadera 2006]
- myricetin potent inhibitor with high binding affinity for both N- and C-terminals of the enzyme. Molecular dynamics reveal that myricetin interacts in its stretched conformation through water-mediated interactions with the C-terminus and by normal hydrogen bonding with the N-terminus. Residue W1369 of the extended 21 amino acid residue helical loop of C-terminal plays a major role in myricetin binding; Homo sapiens [Roy 2014]
- N-(4-methylphenyl)-6-[(quinolin-8-yloxy)methyl]-1,3,5-triazine-2,4-diamine (78.9% inhibition at 50 microM); Saccharomyces cerevisiae [Park 2008]
- N-bromosuccinimide; Hordeum vulgare [Im 1995]
- N-bromosuccinimide (1 mM, 92% loss of activity); Thermoplasma acidophilum [Seo 2011]
- n-butyl ent-15alpha-hydroxymethyl-16beta-hydroxybeyeran-19-oate; Saccharomyces cerevisiae [Wu 2009a]
- N-butyl-1-deoxy-nojirimycin; Hordeum vulgare [Stanley 2011]
- N-butyl-deoxynojirimycin (competitive inhibition); Homo sapiens [Yoshimizu 2008]
- N-butyldeoxynojirimycin; Homo sapiens [Motabar 2009]
- N-carboxypentyl-1-deoxynojirimycin; Hordeum vulgare [Stanley 2011]
- N-cyclohexylpropyl-1-deoxynojirimycin; Hordeum vulgare [Stanley 2011]
- N-ethyl-deoxynojirimycin (competitive inhibition); Homo sapiens [Yoshimizu 2008]
- N-ethylmaleimide; Candida albicans [Frade-Perez 2010]
- N-methyl-deoxynojirimycin (competitive inhibition); Homo sapiens [Yoshimizu 2008]
- N-nonyl-1-deoxy-nojirimycin; Hordeum vulgare [Stanley 2011]
- n-propyl ent-15alpha-hydroxymethyl-16beta-hydroxybeyeran-19-oate; Saccharomyces cerevisiae [Wu 2009a]
- NaCl (increasing concentration up to 0.5 M gradually inhibits the enzyme activity to about 50%); Thermus thermophilus HB27 [Alarico 2008]
- Naphthyl acetate; Trichomonas vaginalis [Ter Kuile 2000]
- naringenin (mixed type, nearly noncompetitive inhibition); Saccharomyces cerevisiae [Tadera 2006]
- NEM; Oryctolagus cuniculus [Pereira 1989]
- NEM (2 mM, 70% inhibition); Homo sapiens [Tsuji 1988]
- NEM (79% inhibition of isozyme MG4, no inhibition of isozyme MG6); Camelus dromedarius [Mohamed 2007]
- NEM (slight inhibition); Entamoeba histolytica [Bravo-Torres 2004]
- Ni2+; Lactobacillus acidophilus, Bacillus cereus, Thermococcus sp., Thermus thermophilus HB27 [Li 1983, Yamasaki 1974, Piller 1996, Alarico 2008]
- Ni2+ (NiCl2); Oryza sativa, Vigna radiata, Talaromyces purpureogenus [Yamasaki 1980, Yamasaki 1979, Yamasaki 1976b]
- NiCl2 (1 mM, 16% loss of activity); Thermoplasma acidophilum [Seo 2011]
- Nojirimycin; Homo sapiens [Minamiura 1982]
- Nojirimycin (strong inhibition); Hordeum vulgare [Stanley 2011]
- norleucine derivative of monascus pigment (produced by Monascus sp. strain KCCM10093 after feeding of the unusual amino acid, low inhibition level); Sus scrofa [Kim 2007]
- o-hydroxycinnamic acid; Rattus norvegicus [Adisakwattana 2009]
- oleanolic acid (triterpene acid isolated from Lagerstroemia speciosa leaves, moderate inhibitory activity); Saccharomyces cerevisiae [Hou 2008]
- oroxylin A (from hexane extracts of the Indian herb Oroxylum indicum); Rattus norvegicus, Saccharomyces cerevisiae [Hari Babu 2008]
- p-chloromercuribenzoate (1 mM, 5% loss of activity); Thermoplasma acidophilum [Seo 2011]
- p-chloromercuribenzoic acid; Trichomonas vaginalis [Ter Kuile 2000]
- p-hydroxycinnamic acid; Rattus norvegicus [Adisakwattana 2009]
- p-nitrophenyl-alpha-D-glucopyranoside; Parageobacillus thermoglucosidasius [Suzuki 1976]
- papyriflavonol A; Homo sapiens [Ryu 2010]
- Pb2+; Mucor javanicus, Parageobacillus thermoglucosidasius, Talaromyces purpureogenus [Yamasaki 1973b, Suzuki 1976, Yamasaki 1976b]
- Pb2+ (0.1 mM); Bacillus sp. (in: Bacteria) [Nakao 1994]
- Pb2+ (Pb(CH3COO)2); Oryza sativa, Vigna radiata, Lentinula edodes, Mucor racemosus, Penicillium oxalicum [Yamasaki 1980, Yamasaki 1979, Yamasaki 1978, Yamasaki 1977c, Yamasaki 1977d]
- Pb2+ (at least 80% inhibition at 5 mM); Panicum miliaceum [Yamasaki 2005]
- PCMB; Oryctolagus cuniculus, Vigna radiata, Lentinula edodes, Mucor racemosus, Penicillium oxalicum, Bacillus cereus, Homo sapiens, Malbranchea cinnamomea [Pereira 1989, Yamasaki 1979, Yamasaki 1978, Yamasaki 1977c, Yamasaki 1977d, Yamasaki 1974, Minamiura 1982, Gupta 1993]
- penicillamine derivative of monascus pigment (produced by Monascus sp. strain KCCM10093 after feeding of the unusual amino acid, mixed type inhibition pattern); Sus scrofa [Kim 2007]
- phenyl-alpha-D-glucoside; [Bacillus] caldovelox [Giblin 1987]
- phenylglycine derivative of monascus pigment (produced by Monascus sp. strain KCCM10093 after feeding of the unusual amino acid, low inhibition level); Sus scrofa [Kim 2007]
- Phenylglyoxal; Hordeum vulgare [Im 1995]
- phosphatidylcholine; Entamoeba histolytica [Bravo-Torres 2004]
- phosphatidylglycerol; Entamoeba histolytica [Bravo-Torres 2004]
- piceatannol (isolated from seeds of Syagrus romanzoffiana); Geobacillus stearothermophilus [Lam 2008]
- PMSF (no inhibition of isozyme MG4, 47% inhibition of isozyme MG6); Camelus dromedarius [Mohamed 2007]
- propenyl ent-15alpha-hydroxymethyl-16beta-hydroxybeyeran-19-oate; Saccharomyces cerevisiae [Wu 2009a]
- pyridoxal 5'-phosphate; Hordeum vulgare [Im 1995]
- quercetin; Saccharomyces cerevisiae [Li 2009]
- quercetin (18% inhibition at 0.1 mM); Homo sapiens [Jhong 2015]
- quercetin (28% inhibition at 0.5 mM); Rattus norvegicus [Tadera 2006]
- quercetin (mixed type, nearly noncompetitive inhibition); Saccharomyces cerevisiae [Tadera 2006]
- quercetin 3-O-(6-O-caffeoyl)-beta-D-galactoside (flavonol caffeoylglycoside from Spiraea cantoniensis flower); Rattus norvegicus [Yoshida 2008]
- quercetin 3-O-alpha-L-(3''-(Z),4''-(E)-di-p-coumaroyl)-rhamnopyranoside; Geobacillus stearothermophilus [Lee 2008]
- quercetin 3-O-rhamnopyranoside; Geobacillus stearothermophilus [Lee 2008]
- quercetin-3-O-rhamnopyranoside; Geobacillus stearothermophilus [Lee 2008]

References:
[Pereira 1989] Pereira, B.; Sivakami, S. Neutral maltase/glucoamylase from rabbit renal cortex (1989), Biochem. J., 261, 43-47.
[Tsuji 1988] Tsuji, A.; Suzuki, Y. Solubilization of membrane-bound acid alpha-glucosidase by proteolysis (1988), Biochem. Biophys. Res. Commun., 151, 1358-1363.
[Yamasaki 1987] Yamasaki, Y.; Konno, H. Purification and properties of wall-bound alpha-glucosidase from suspension-cultured rice cells (1987), Agric. Biol. Chem., 51, 3239-3244.
[Giblin 1987] Giblin, M.; Kelly, C.T.; Fogarty, W.M. Thermostable alpha-glucosidase produced by Bacillus caldovelox DSM411 (1987), Can. J. Microbiol., 33, 614-618.
[Olusanya 1986] Olusanya, O.; Olutiola, P.O. Characterization of maltase from enteropathogenic Escherichia coli (1986), FEMS Microbiol. Lett., 36, 239-244.
[Yamasaki 1985a] Yamasaki, Y.; Konno, H. Three forms of alpha-glucosidase from suspension-cultured rice cells (1985), Agric. Biol. Chem., 49, 3383-3390.
[Thirunavukkarasu 1984] Thirunavukkarasu, M.; Priest, F.G. Purification and characterization of an extracellular and a cellular alpha-glucosidase from Bacillus licheniformis (1984), J. Gen. Microbiol., 130, 3135-3141.
[Suzuki 1984] Suzuki, Y.; Uchida, K. Three forms of alpha-glucosidase from welsh onion (Allium fistulosum L.) (1984), Agric. Biol. Chem., 48, 1343-1345.
[Li 1983] Li, K.B.; Chan, K.Y. Production and properties of alpha-glucosidase from Lactobacillus acidophilus (1983), Appl. Environ. Microbiol., 46, 1380-1387.
[Yamasaki 1980] Yamasaki, Y.; Suzuki, Y. Two forms of alpha-glucosidase from rice seeds at the milky stage (1980), Agric. Biol. Chem., 44, 707-715.
[Yamasaki 1979] Yamasaki, Y.; Suzuki, Y. Purification and properties of three forms of alpha-glucosidase from germinated green gram (Phaseolus vidissimus Ten.) (1979), Agric. Biol. Chem., 43, 481-489.
[Peruffo 1978] Peruffo, A.D.B.; Renosto, F.; Pallavicini, C. alpha-Glucosidase from grape berries: partial purification and characterization (1978), Planta, 142, 195-201.
[Yamasaki 1978] Yamasaki, Y.; Suzuki, Y. Purification and properties of alpha-glucosidase and glucoamylase from Lentinus edodes (Berk.) Sing. (1978), Agric. Biol. Chem., 42, 971-980.
[Yamasaki 1977c] Yamasaki, Y.; Suzuki, Y.; Ozawa, J. Certain properties of alpha-glucosidase from Mucor racemosus (1977), Agric. Biol. Chem., 41, 1559-1565.
[Yamasaki 1977d] Yamasaki, Y.; Suzuki, Y.; Ozawa, J. Purification and properties of alpha-glucosidase from Penicillium oxalicum (1977), Agric. Biol. Chem., 41, 1451-1458.
[Kanaya 1976] Kanaya, K.I.; Chiba, S.; Shimomura, T.; Nishi, K. Improved method for purification of buckwheat alpha-glucosidase and some kinetic properties (1976), Agric. Biol. Chem., 40, 1929-1936.
[Yamasaki 1973b] Yamasaki, Y.; Miyake, T.; Suzuki, Y. Properties of crystalline alpha-glucosidase from Mucor javanicus (1973), Agric. Biol. Chem., 37, 251-259.
[Suzuki 1976] Suzuki, Y.; Yuki, T.; Kishigami, T.; Abe, S. Purification and properties of extracellular alpha-glucosidase of a thermophile, Bacillus thermoglucosidius KP 1006 (1976), Biochim. Biophys. Acta, 445, 386-397.
[Yamasaki 1976b] Yamasaki, Y.; Suzuki, Y.; Ozawa, J. Purification and properties of alpha-glucosidase from Penicillium purpurogenum (1976), Agric. Biol. Chem., 40, 669-676.
[Yamasaki 1974] Yamasaki, Y.; Suzuki, Y. Purification and properties of alpha-glucosidase from Bacillus cereus (1974), Agric. Biol. Chem., 38, 443-454.
[Takahashi 1971] Takahashi, N.; Shimomura, T.; Chiba, S. Studies on alpha-glucosidase in rice. Part I. Isolation and some properties of alpha-glucosidase I and alpha-glucosidase II (1971), Agric. Biol. Chem., 35, 2015-2024.
[Minamiura 1982] Minamiura, N.; Matoba, K.; Nishinaka, H.; Yamamoto, T. Identity of alpha-glucosidase of human kidney with urine F-1 alpha-glucosidase (1982), J. Biochem., 91, 809-816.
[Martiniuk 1981] Martiniuk, F.; Hirschhorn, R. Characterization of neutral isozymes of human alpha-glucosidase: differences in substrate specificity, molecular weight and electrophoretic mobility (1981), Biochim. Biophys. Acta, 658, 248-261.
[Koster 1977] Koster, J.F.; Slee, R.G. Some properties of human liver acid alpha-glucosidase (1977), Biochim. Biophys. Acta, 482, 89-97.
[Chadalavada 1997] Chadalavada, D.M.; Sivakami, S. Purification and biochemical characterisation of human placental acid alpha-glucosidase (1997), Biochem. Mol. Biol. Int., 42, 1051-1061.
[Piller 1996] Piller, K.; Daniel, R.M.; Petach, H.H. Properties and stabilization of an extracellular alpha-glucosidase from the extremely thermophilic archaebacteria Thermococcus strain AN1: enzyme activity at 130¦C (1996), Biochim. Biophys. Acta, 1292, 197-205.
[Berthelot 1999] Berthelot, K.; Delmotte, F.M. Purification and characterization of an alpha-glucosidase from Rhizobium sp. (Robinia pseudoacacia L.) strain USDA 4280 (1999), Appl. Environ. Microbiol., 65, 2907-2911.
[Im 1995] Im, H.; Henson, C.A. Characterization of high pI alpha-glucosidase from germinated barley seeds: substrate specificity subsite affinities and active-site residues (1995), Carbohydr. Res., 277, 145-159.
[Silva 1995] Silva, C.P.; Terra, W.R. An alpha-glucosidase from perimicrovillar membranes of Dysdercus peruvianus (hemiptera: pyrrhocoridae) midgut cells. Purification and properties (1995), Insect Biochem. Mol. Biol., 25, 487-494.
[Muslin 2000] Muslin, E.H.; Kanikula, A.M.; Clark, S.E.; Henson, C.A. Overexpression, purification, and characterization of a barley alpha-glucosidase secreted by Pichia pastoris (2000), Protein Expr. Purif., 18, 20-26.
[Nakao 1994] Nakao, M.; Nakayama, T.; Harada, M.; Kakudo, A.; Ikemoto, H.; Kobayashi, S.; Shibano, Y. Purification and characterization of a Bacillus sp. SAM1606 thermostable alpha-glucosidase with transglucosylation activity (1994), Appl. Microbiol. Biotechnol., 41, 337-343.
[Constantino 1990] Constantino, H.R.; Brown, S.H.; Kelly, R.M. Purification and characterization of an alpha-glucosidase from a hyperthermophilic archaebacterium, Pyrococcus furiosus, exhibiting a temperature optimum of 105 to 115¦C (1990), J. Bacteriol., 172, 3654-3660.
[Gupta 1993] Gupta, A.K.; Gautam, S.P. Purification and properties of an extracellular alpha-glucosidase from the thermophilic fungus Malbranchea sulfurea (1993), J. Gen. Microbiol., 139, 963-967.
[Raasch 2000] Raasch, C.; Streit, W.; Schanzer, J.; Bibel, M.; Gosslar, U.; Liebl, W. Thermotoga maritima AglA, an extremely thermostable NAD+-, Mn2+-, and thiol-dependent alpha-glucosidase (2000), Extremophiles, 4, 189-200.
[Bravo-Torres 2004] Bravo-Torres, J.C.; Villagomez-Castro, J.C.; Calvo-Mendez, C.; Flores-Carreon, A.; Lopez-Romero, E. Purification and biochemical characterisation of a membrane-bound alpha-glucosidase from the parasite Entamoeba histolytica (2004), Int. J. Parasitol., 34, 455-462.
[Ter Kuile 2000] Ter Kuile, B.H.; Hrdy, I.; Sanchez, L.B.; Muller, M. Purification and specificity of two alpha-glucosidase isoforms of the parasitic protist Trichomonas vaginalis (2000), J. Eukaryot. Microbiol., 47, 440-442.
[Chang 2001] Chang, S.T.; Parker, K.N.; Bauer, M.W.; Kelly, R.M. alpha-Glucosidase from Pyrococcus furiosus (2001), Methods Enzymol., 330, 260-269.
[Ezeji 2006] Ezeji, T.C.; Bahl, H. Purification, characterization, and synergistic action of phytate-resistant alpha-amylase and alpha-glucosidase from Geobacillus thermodenitrificans HRO10 (2006), J. Biotechnol., 125, 27-38.
[Yamasaki 2005] Yamasaki, Y.; Fujimoto, M.; Kariya, J.; Konno, H. Purification and characterization of an alpha-glucosidase from germinating millet seeds (2005), Phytochemistry, 66, 851-857.
[Luo 2008] Luo, J.G.; Ma, L.; Kong, L.Y. New triterpenoid saponins with strong alpha-glucosidase inhibitory activity from the roots of Gypsophila oldhamiana (2008), Bioorg. Med. Chem., 16, 2912-2920.
[Hari Babu 2008] Hari Babu, T.; Rama Subba Rao, V.; Tiwari, A.K.; Suresh Babu, K.; Srinivas, P.V.; Ali, A.Z.; Madhusudana Rao, J. Synthesis and biological evaluation of novel 8-aminomethylated oroxylin A analogues as alpha-glucosidase inhibitors (2008), Bioorg. Med. Chem. Lett., 18, 1659-1662.
[Mohamed 2007] Mohamed, S.A.; Fahmy, A.S.; Salah, H.A. Disaccharidase activities in camel small intestine: Biochemical investigations of maltase-glucoamylase activity (2007), Comp. Biochem. Physiol. B, 146B, 124-130.
[Kim 2007] Kim, J.H.; Kim, H.J.; Park, H.W.; Youn, S.H.; Choi, D.Y.; Shin, C.S. Development of inhibitors against lipase and alpha-glucosidase from derivatives of monascus pigment (2007), FEMS Microbiol. Lett., 276, 93-98.
[Zhang 2006] Zhang, H.; Kallwass, H.; Young, S.P.; Carr, C.; Dai, J.; Kishnani, P.S.; Millington, D.S.; Keutzer, J.; Chen, Y.T.; Bali, D. Comparison of maltose and acarbose as inhibitors of maltase-glucoamylase activity in assaying acid alpha-glucosidase activity in dried blood spots for the diagnosis of infantile Pompe disease (2006), Genet. Med., 8, 302-306.
[Tadera 2006] Tadera, K.; Minami, Y.; Takamatsu, K.; Matsuoka, T. Inhibition of alpha-glucosidase and alpha-amylase by flavonoids (2006), J. Nutr. Sci. Vitaminol., 52, 149-153.
[Lam 2008] Lam, S.H.; Chen, J.M.; Kang, C.J.; Chen, C.H.; Lee, S.S. alpha-Glucosidase inhibitors from the seeds of Syagrus romanzoffiana (2008), Phytochemistry, 69, 1173-1178.
[Giannesi 2006] Giannesi, G.C.; Polizeli, M.de L.; Terenzi, H.F.; Jorge, J.A. A novel alpha-glucosidase from Chaetomium thermophilum var. coprophilum that converts maltose into trehalose: Purification and partial characterisation of the enzyme (2006), Process Biochem., 41, 1729-1735.
[Park 2008] Park, H.; Hwang, K.Y.; Kim, Y.H.; Oh, K.H.; Lee, J.Y.; Kim, K. Discovery and biological evaluation of novel alpha-glucosidase inhibitors with in vivo antidiabetic effect (2008), Bioorg. Med. Chem. Lett., 18, 3711-3715.
[Yoshimizu 2008] Yoshimizu, M.; Tajima, Y.; Matsuzawa, F.; Aikawa, S.; Iwamoto, K.; Kobayashi, T.; Edmunds, T.; Fujishima, K.; Tsuji, D.; Itoh, K.; Ikekita, M.; Kawashima, I.; Sugawara, K.; Ohyanagi, N.; Suzuki, T.; Togawa, T.; Ohno, K.; Sakuraba, H. Binding parameters and thermodynamics of the interaction of imino sugars with a recombinant human acid alpha-glucosidase (alglucosidase alfa): insight into the complex formation mechanism (2008), Clin. Chim. Acta, 391, 68-73.
[Yoshida 2008] Yoshida, K.; Hishida, A.; Iida, O.; Hosokawa, K.; Kawabata, J. Flavonol caffeoylglycosides as alpha-glucosidase inhibitors from Spiraea cantoniensis flower (2008), J. Agric. Food Chem., 56, 4367-4371.
[Alarico 2008] Alarico, S.; da Costa, M.S.; Empadinhas, N. Molecular and physiological role of the trehalose-hydrolyzing alpha-glucosidase from Thermus thermophilus HB27 (2008), J. Bacteriol., 190, 2298-2305.
[Atta-ur-Rahman 2008] Atta-ur-Rahman, F.A.; Zareen, S.; Choudhary, M.I.; Akhtar, M.N.; Khan, S.N. alpha-Glucosidase inhibitory activity of triterpenoids from Cichorium intybus (2008), J. Nat. Prod., 71, 910-913.
[Lee 2008] Lee, S.S.; Lin, H.C.; Chen, C.K. Acylated flavonol monorhamnosides, alpha-glucosidase inhibitors, from Machilus philippinensis (2008), Phytochemistry, 69, 2347-2353.
[Hou 2008] Hou, W.; Li, Y.; Zhang, Q.; Wei, X.; Peng, A.; Chen, L.; Wei, Y. Triterpene acids isolated from Lagerstroemia speciosa leaves as alpha-glucosidase inhibitors (2008), Phytother. Res., 23, 614-618.
[Frade-Perez 2010] Frade-Perez, M.D.; Hernandez-Cervantes, A.; Flores-Carreon, A.; Mora-Montes, H.M. Biochemical characterization of Candida albicans alpha-glucosidase I heterologously expressed in Escherichia coli (2010), Antonie van Leeuwenhoek, 98, 291-298.
[Zibaee 2009] Zibaee, A.; Bandani, A.R.; Ramzi, S. Enzymatic properties of alpha- and beta-glucosidases extracted from midgut and salivary glands of rice striped stem borer, Chilo suppressalis Walker (Lepidoptera: Pyralidae) (2009), C. R. Biol., 332, 633-641.
[Motabar 2009] Motabar, O.; Shi, Z.D.; Goldin, E.; Liu, K.; Southall, N.; Sidransky, E.; Austin, C.P.; Griffiths, G.L.; Zheng, W. A new resorufin-based alpha-glucosidase assay for high-throughput screening (2009), Anal. Biochem., 390, 79-84.
[da Silva 2009] da Silva, T.M.; Michelin, M.; Damasio, A.R.; Maller, A.; Almeida, F.B.; Ruller, R.; Ward, R.J.; Rosa, J.C.; Jorge, J.A.; Terenzi, H.F.; Polizeli, M.d.e..L. Purification and biochemical characterization of a novel alpha-glucosidase from Aspergillus niveus (2009), Antonie van Leeuwenhoek, 96, 569-578.
[Prabhakar Reddy 2009] Prabhakar Reddy, P.; Tiwari, A.K.; Ranga Rao, R.; Madhusudhana, K.; Rama Subba Rao, V.; Ali, A.Z.; Suresh Babu, K.; Madhusudana Rao, J. New Labdane diterpenes as intestinal alpha-glucosidase inhibitor from antihyperglycemic extract of Hedychium spicatum (Ham. Ex Smith) rhizomes (2009), Bioorg. Med. Chem. Lett., 19, 2562-2565.
[Wu 2009a] Wu, Y.; Yang, J.H.; Dai, G.F.; Liu, C.J.; Tian, G.Q.; Ma, W.Y.; Tao, J.C. Stereoselective synthesis of bioactive isosteviol derivatives as alpha-glucosidase inhibitors (2009), Bioorg. Med. Chem., 17, 1464-1473.
[Hakamata 2009] Hakamata, W.; Kurihara, M.; Okuda, H.; Nishio, T.; Oku, T. Design and screening strategies for alpha-glucosidase inhibitors based on enzymological information (2009), Curr. Top. Med. Chem., 9, 3-12.
[Li 2009] Li, Y.Q.; Zhou, F.C.; Gao, F.; Bian, J.S.; Shan, F. Comparative evaluation of quercetin, isoquercetin and rutin as inhibitors of alpha-glucosidase (2009), J. Agric. Food Chem., 57, 11463-11468.
[Ryu 2010] Ryu, H.W.; Lee, B.W.; Curtis-Long, M.J.; Jung, S.; Ryu, Y.B.; Lee, W.S.; Park, K.H. Polyphenols from Broussonetia papyrifera displaying potent alpha-glucosidase inhibition (2010), J. Agric. Food Chem., 58, 202-208.
[Adisakwattana 2009] Adisakwattana, S.; Chantarasinlapin, P.; Thammarat, H.; Yibchok-Anun, S. A series of cinnamic acid derivatives and their inhibitory activity on intestinal alpha-glucosidase (2009), J. Enzyme Inhib. Med. Chem., 24, 1194-1200.
[Mury 2009] Mury, F.B.; da Silva, J.R.; Ferreira, L.S.; dos Santos Ferreira, B.; de Souza-Filho, G.A.; de Souza-Neto, J.A.; Ribolla, P.E.; Silva, C.P.; do Nascimento, V.V.; Machado, O.L.; Berbert-Molina, M.A.; Dansa-Petretski, M. Alpha-glucosidase promotes hemozoin formation in a blood-sucking bug: an evolutionary history (2009), PLoS ONE, 4, e6966.
[Wu 2009b] Wu, X.Q.; Xu, H.; Yue, H.; Liu, K.Q.; Wang, X.Y. Inhibition kinetics and the aggregation of alpha-glucosidase by different denaturants (2009), Protein J., 28, 448-456.
[Jones 2011] Jones, K.; Sim, L.; Mohan, S.; Kumarasamy, J.; Liu, H.; Avery, S.; Naim, H.Y.; Quezada-Calvillo, R.; Nichols, B.L.; Pinto, B.M.; Rose, D.R. Mapping the intestinal alpha-glucogenic enzyme specificities of starch digesting maltase-glucoamylase and sucrase-isomaltase (2011), Bioorg. Med. Chem., 19, 3929-3934.
[Kato 2011] Kato, M.; Kitajima, T.; Iefuji, H. Isolation and characterization of glucoamylase from a wastewater treatment yeast Hansenula fabianii J640, and construction of expression vector (2011), Appl. Microbiol. Biotechnol., 90, 981-987.
[Eskandari 2011] Eskandari, R.; Jones, K.; Rose, D.R.; Pinto, B.M. Selectivity of 3-O-methylponkoranol for inhibition of N- and C-terminal maltase glucoamylase and sucrase isomaltase, potential therapeutics for digestive disorders or their sequelae (2011), Bioorg. Med. Chem. Lett., 21, 6491-6494.
[Ferreira 2010] Ferreira, S.B.; Sodero, A.C.; Cardoso, M.F.; Lima, E.S.; Kaiser, C.R.; Silva, F.P.; Ferreira, V.F. Synthesis, biological activity, and molecular modeling studies of 1H-1,2,3-triazole derivatives of carbohydrates as alpha-glucosidases inhibitors (2010), J. Med. Chem., 53, 2364-2375.
[Carvalho 2010] Carvalho, A.F.; Boscolo, M.; da Silva, R.; Ferreira, H.; Gomes, E. Purification and characterization of the alpha-glucosidase produced by thermophilic fungus Thermoascus aurantiacus CBMAI 756 (2010), J. Microbiol., 48, 452-459.
[Stanley 2011] Stanley, D.; Rejzek, M.; Naested, H.; Smedley, M.; Otero, S.; Fahy, B.; Thorpe, F.; Nash, R.J.; Harwood, W.; Svensson, B.; Denyer, K.; Field, R.A.; Smith, A.M. The role of alpha-glucosidase in germinating barley grains (2011), Plant Physiol., 155, 932-943.
[Choi 2013] Choi, K.H.; Hwang, S.; Cha, J. Identification and characterization of MalA in the maltose/maltodextrin operon of Sulfolobus acidocaldarius DSM639 (2013), J. Bacteriol., 195, 1789-1799.
[Roy 2014] Roy, D.; Kumar, V.; Acharya, K.K.; Thirumurugan, K. Probing the binding of Syzygium-derived alpha-glucosidase inhibitors with N- and C-terminal human maltase glucoamylase by docking and molecular dynamics simulation (2014), Appl. Biochem. Biotechnol., 172, 102-114.
[Kim 2014] Kim, K.T.; Rioux, L.E.; Turgeon, S.L. Alpha-amylase and alpha-glucosidase inhibition is differentially modulated by fucoidan obtained from Fucus vesiculosus and Ascophyllum nodosum (2014), Phytochemistry, 98, 27-33.
[Seo 2011] Seo, S.; Choi, K.; Hwang, S.; Kim, J.; Park, C.; Rho, J.; Cha, J. Characterization of the catalytic and kinetic properties of a thermostable Thermoplasma acidophilum alpha-glucosidase and its transglucosylation reaction with arbutin (2011), J. Mol. Catal. B, 72, 305-312 .
[Jhong 2015] Jhong, C.; Riyaphan, J.; Lin, S.; Chia, Y.; Weng, C. Screening alpha-glucosidase and alpha-amylase inhibitors from natural compounds by molecular docking in silico (2015), Biofactors, 41, 242-251 .
[Wang 2017b] Wang, S.; Wang, Q.; Zhou, Y.; Lu, Z.; Zhang, G.; Ma, Y. A new GH13 alpha-glucosidase from alkaliphilic Bacillus pseudofirmus 703 with both exo-alpha-1, 4-glucosidase and oligo-1, 6-glucosidase activities toward amylopectin (2017), Int. J. Biol. Macromol., 101, 973-982 .
[Kim 2017] Kim, N.R.; Jeong, D.W.; Ko, D.S.; Shim, J.H. Characterization of novel thermophilic alpha-glucosidase from Bifidobacterium longum (2017), Int. J. Biol. Macromol., 99, 594-599 .
[Chen 2018] Chen, P.; Xu, R.; Wang, J.; Wu, Z.; Yan, L.; Zhao, W.; Liu, Y.; Ma, W.; Shi, X.; Li, H. Starch biotransformation into isomaltooligosaccharides using thermostable alpha-glucosidase from Geobacillus stearothermophilus (2018), PeerJ, 6, e5086 .